Baik & Rosania 2013 JPP - 03 Transcellular model with lysosome (Virtual Cell model, repository virtualcell/vcdb)

Monobasic molecule M transport simulator v.1

Mt is total concentration of M in each compartment.

a = apical lumen of intestine, where drug initially is introduced as high concentration. pH = 6.8

aMem = apical side membrane of enterocyte. Membrane potential Eam. -9.3mV

c = cytosolic compartment of enterocyte. pH = 7.0

m = mitochondria of enterocyte. pH = 8.0

mMem = mitochondrial membrane Membrane potential Emm = -160mV

b = basolateral lumen of enterocyte. pH = 7.4

bMem = basolateral side membrane of enterocyte. Membrane potential Ebm = 119mV

Compartments: m; a; c; b; l; aMem; bMem; mMem; LMem

Species
- Mt_m [m]: initial 0
- Mt_b [b]: initial 0
- Mt_a [a]: initial 1000
- Mt_c [c]: initial 0
- Mt_l [l]: initial 0

Reactions
1. flux_ac: Mt_a [a] <=> Mt_c [c]
   rate = ((Pn * ((fn_a * Mt_a) - (fn_c * Mt_c))) + (Pc * Na * ((fc_a * Mt_a) - (fc_c * Mt_c * exp(Na))) / ( - 1.0 + exp(Na))))
   with fc_a = (fn_a * (10.0 ^ (i * (pHa - pKa)))) 1, Pc = (10.0 ^ ( - 0.7 + logP_c)) um.s-1, Na = (c * Eam * (4.56 + _F_) / _R_ / (10.15 + _T_)) 1, fn_a = (1.0 / ((Wa / gamma_na) + (Kn_a / gamma_na) + (Wa * (10.0 ^ (i * (pHa - pKa))) / gamma_da) + (Kd_a * (10.0 ^ (i * (pHa - pKa))) / gamma_da))) 1, fn_c = (1.0 / ((Wc / gamma_nc) + (Kn_c / gamma_nc) + (Wc * (10.0 ^ (i * (pHc - pKa))) / gamma_dc) + (Kd_c * (10.0 ^ (i * (pHc - pKa))) / gamma_dc))) 1, Pn = (10.0 ^ ( - 0.7 + logP_n)) um.s-1, fc_c = (fn_c * (10.0 ^ (i * (pHc - pKa)))) 1, pKa = 9.6 1, i = floor( - c) 1, pHc = 7 1, logP_n = (((2.2 + (0.33 * logKow_n)) * ((c > 0.0) && (c < 0.001))) + ((2.2 + (0.33 * logKow_n)) * (c > 0.1)) + ((2.2 + (0.37 * logKow_n)) * (c < 0.0))) 1, logP_c = (((2.2 + (0.33 * logKow_c)) * ((c > 0.0) && (c < 0.001))) + ((2.0 + (0.37 * logKow_c)) * (c > 0.1)) + ((2.6 + (0.33 * logKow_c)) * (c < 0.0))) 1, pHa = 6.8 1, Kn_a = (1.22 * La * (10.0 ^ logP_n)) 1, gamma_da = 1 1, gamma_na = 1 1, Kd_a = (1.22 * La * (10.0 ^ logP_c)) 1, Wa = (1.0 - La) 1, La = 0 1, Kn_c = (1.22 * Lc * (10.0 ^ logP_n)) 1, gamma_dc = 0.737998 1, Wc = (1.0 - Lc) 1, gamma_nc = 1.23027 1, Kd_c = (1.22 * Lc * (10.0 ^ logP_c)) 1, Lc = 0.05 1, logKow_c = ( - 3.7 + logKow_n) 1, logKow_n = 3.1 1, c = 1 1
   in aMem
2. flux_cb: Mt_c [c] <=> Mt_b [b]
   rate = ((Pn * ((fn_c * Mt_c) - (fn_b * Mt_b))) + (Pc * Nb * ((fc_c * Mt_c) - (fc_b * Mt_b * exp(Nb))) / ( - 1.0 + exp(Nb))))
   with Pc = (10.0 ^ ( - 0.7 + logP_c)) um.s-1, Nb = - (c * (4.56 + _F_) * Ebm / _R_ / (10.15 + _T_)) 1, fn_b = (1.0 / ((Wb / gamma_nb) + (Kn_b / gamma_nb) + (Wb * (10.0 ^ (i * (pHb - pKa))) / gamma_db) + (Kd_b * (10.0 ^ (i * (pHb - pKa))) / gamma_db))) 1, fn_c = (1.0 / ((Wc / gamma_nc) + (Kn_c / gamma_nc) + (Wc * (10.0 ^ (i * (pHc - pKa))) / gamma_dc) + (Kd_c * (10.0 ^ (i * (pHc - pKa))) / gamma_dc))) 1, Pn = (10.0 ^ ( - 0.7 + logP_n)) um.s-1, fc_c = (fn_c * (10.0 ^ (i * (pHc - pKa)))) 1, fc_b = (fn_b * (10.0 ^ (i * (pHb - pKa)))) 1, pKa = 9.6 1, i = floor( - c) 1, pHb = 7.4 1, pHc = 7 1, logP_n = (((2.2 + (0.33 * logKow_n)) * ((c > 0.0) && (c < 0.001))) + ((2.2 + (0.33 * logKow_n)) * (c > 0.1)) + ((2.2 + (0.37 * logKow_n)) * (c < 0.0))) 1, logP_c = (((2.2 + (0.33 * logKow_c)) * ((c > 0.0) && (c < 0.001))) + ((2.0 + (0.37 * logKow_c)) * (c > 0.1)) + ((2.6 + (0.33 * logKow_c)) * (c < 0.0))) 1, Kn_b = (1.22 * Lb * (10.0 ^ logP_n)) 1, gamma_db = 0.737998 1, Wb = (1.0 - Lb) 1, gamma_nb = 1.23027 1, Kd_b = (1.22 * Lb * (10.0 ^ logP_c)) 1, Lb = 0 1, Kn_c = (1.22 * Lc * (10.0 ^ logP_n)) 1, gamma_dc = 0.737998 1, Wc = (1.0 - Lc) 1, gamma_nc = 1.23027 1, Kd_c = (1.22 * Lc * (10.0 ^ logP_c)) 1, Lc = 0.05 1, logKow_c = ( - 3.7 + logKow_n) 1, logKow_n = 3.1 1, c = 1 1
   in bMem
3. flux_cm: Mt_c [c] <=> Mt_m [m]
   rate = ((Pn * ((fn_c * Mt_c) - (fn_m * Mt_m))) + (Pc * Nm * ((fc_c * Mt_c) - (fc_m * Mt_m * exp(Nm))) / ( - 1.0 + exp(Nm))))
   with Pc = (10.0 ^ ( - 0.7 + logP_c)) um.s-1, fc_m = (fn_m * (10.0 ^ (i * (pHm - pKa)))) 1, fn_m = (1.0 / ((Wm / gamma_nm) + (Kn_m / gamma_nm) + (Wm * (10.0 ^ (i * (pHm - pKa))) / gamma_dm) + (Kd_m * (10.0 ^ (i * (pHm - pKa))) / gamma_dm))) 1, fn_c = (1.0 / ((Wc / gamma_nc) + (Kn_c / gamma_nc) + (Wc * (10.0 ^ (i * (pHc - pKa))) / gamma_dc) + (Kd_c * (10.0 ^ (i * (pHc - pKa))) / gamma_dc))) 1, Pn = (10.0 ^ ( - 0.7 + logP_n)) um.s-1, fc_c = (fn_c * (10.0 ^ (i * (pHc - pKa)))) 1, Nm = (c * Emm * (4.56 + _F_) / _R_ / (10.15 + _T_)) 1, pKa = 9.6 1, i = floor( - c) 1, pHc = 7 1, logP_n = (((2.2 + (0.33 * logKow_n)) * ((c > 0.0) && (c < 0.001))) + ((2.2 + (0.33 * logKow_n)) * (c > 0.1)) + ((2.2 + (0.37 * logKow_n)) * (c < 0.0))) 1, pHm = 8 1, Kn_m = (1.22 * Lm * (10.0 ^ logP_n)) 1, gamma_dm = 0.737998 1, gamma_nm = 1.23027 1, Kd_m = (1.22 * Lm * (10.0 ^ logP_c)) 1, Wm = (1.0 - Lm) 1, Lm = 0 1, logP_c = (((2.2 + (0.33 * logKow_c)) * ((c > 0.0) && (c < 0.001))) + ((2.0 + (0.37 * logKow_c)) * (c > 0.1)) + ((2.6 + (0.33 * logKow_c)) * (c < 0.0))) 1, Kn_c = (1.22 * Lc * (10.0 ^ logP_n)) 1, gamma_dc = 0.737998 1, Wc = (1.0 - Lc) 1, gamma_nc = 1.23027 1, Kd_c = (1.22 * Lc * (10.0 ^ logP_c)) 1, Lc = 0.05 1, logKow_c = ( - 3.7 + logKow_n) 1, logKow_n = 3.1 1, c = 1 1
   in mMem
4. flux_cl: Mt_c [c] <=> Mt_l [l]
   rate = ((Pn * ((fn_c * Mt_c) - (fn_l * Mt_l))) + (Pc * Nl * ((fc_c * Mt_c) - (fc_l * Mt_l * exp(Nl))) / ( - 1.0 + exp(Nl))))
   with Pc = (10.0 ^ ( - 0.7 + logP_c)) um.s-1, fn_l = (1.0 / ((Wb / gamma_nl) + (Kn_l / gamma_nl) + (Wb * (10.0 ^ (i * (pHl - pKa))) / gamma_dl) + (Kd_l * (10.0 ^ (i * (pHl - pKa))) / gamma_dl))) 1, fc_l = (fn_l * (10.0 ^ (i * (pHl - pKa)))) 1, fn_c = (1.0 / ((Wc / gamma_nc) + (Kn_c / gamma_nc) + (Wc * (10.0 ^ (i * (pHc - pKa))) / gamma_dc) + (Kd_c * (10.0 ^ (i * (pHc - pKa))) / gamma_dc))) 1, Pn = (10.0 ^ ( - 0.7 + logP_n)) um.s-1, Nl = - (c * (4.56 + _F_) * Elm / _R_ / (10.15 + _T_)) 1, fc_c = (fn_c * (10.0 ^ (i * (pHc - pKa)))) 1, pKa = 9.6 1, i = floor( - c) 1, pHc = 7 1, logP_n = (((2.2 + (0.33 * logKow_n)) * ((c > 0.0) && (c < 0.001))) + ((2.2 + (0.33 * logKow_n)) * (c > 0.1)) + ((2.2 + (0.37 * logKow_n)) * (c < 0.0))) 1, pHl = 5.5 1, Kn_l = (1.22 * Ll * (10.0 ^ logP_n)) 1, gamma_dl = 0.737998 1, gamma_nl = 1.23027 1, Kd_l = (1.22 * Ll * (10.0 ^ logP_c)) 1, Wb = (1.0 - Ll) 1, Ll = 0 1, logP_c = (((2.2 + (0.33 * logKow_c)) * ((c > 0.0) && (c < 0.001))) + ((2.0 + (0.37 * logKow_c)) * (c > 0.1)) + ((2.6 + (0.33 * logKow_c)) * (c < 0.0))) 1, Kn_c = (1.22 * Lc * (10.0 ^ logP_n)) 1, gamma_dc = 0.737998 1, Wc = (1.0 - Lc) 1, gamma_nc = 1.23027 1, Kd_c = (1.22 * Lc * (10.0 ^ logP_c)) 1, Lc = 0.05 1, logKow_c = ( - 3.7 + logKow_n) 1, logKow_n = 3.1 1, c = 1 1
   in LMem